MNXR150539: aldehyde decarbonylase

Reaction: CO (MNXM726637) + Alkane (MNXM730254) = an n-alkanal (MNXM726972)
Not balanced or not checked.
Compounds:
- CO (MNXM726637; chebi:17245), CO, charge 0, SMILES [C-]#[O+]
- Alkane (MNXM730254; keggC:C01371), H4*, charge 0, SMILES [H][*]([H])([H])[H]
- an n-alkanal (MNXM726972; chebi:12834), C3H5O*, charge 0, SMILES [*]CCC=O
EC numbers: 4.1.99.5 (aldehyde oxygenase (deformylating))

The same reaction in each source database:
- KEGG R09466 (aldehyde decarbonylase): Long-chain aldehyde <=> Alkane + CO
